# FLOT1
Organism: Homo sapiens
Protein name: Flotillin-1

Ligands in cell-cell communication lists:
LGI3 (Leucine-rich repeat LGI family member 3): listed by LIANA consensus, connectomeDB2020; secreted ligand; PMID 20461023